Pathway figure: Representative signaling cascades triggered by integrin interactions with ECM ligands (left) and linkage between ECM proteins, integrins, and the actin cytoskeleton (right)
Paper: Modulating Integrin and Growth Factor Signaling With Peptides: Strategies to Synergistically Enhance Bone Tissue Regeneration. Lluís Oliver‐Cervelló, et al. Adv Sci (Weinh). 2026 Apr;13(22). PMC13088351, F2
Automatic matches of the figure's words to Homo sapiens gene names (unchecked): VTN, SRC, ILK, CTNNB1

Caption: Representative signaling cascades triggered by integrin interactions with ECM ligands (left) and linkage between ECM proteins, integrins, and the actin cytoskeleton (right). The linkage between the ECM and the actin cytoskeleton is mediated by integrins and a series of cellular proteins, such as talin, vinculin, and α‐actinin. The activity of both vinculin and α‐actinin is modulated by phosphatidylinositol (4,5)‐bisphosphate (PIP2). Vinculin and FAK can also bind to the actin nucleator Arp2/3. Integrin‐mediated signaling activates different intracellular cascades, including PI(3)K‐Akt‐mTORC1 and Ras‐MEK‐ERK, promoting cell survival, proliferation, and differentiation. Finally, the integrin‐linked kinase (ILK) also modulates the GSK3β‐β‐catenin pathway, influencing gene expression and cellular fate decisions [24, 25]
